Reactions of EC class 3.1.15 outside named pathways (BKMS-react)

- venom exonuclease (EC 3.1.15.1): generic polynucleotide substrate + H2O = nucleoside 5'-monophosphate
   note: natural substrates, generic, polymer, nucleotide
   ids: MetaCyc 3.1.15.1-RXN